# IFT43
Organism: Homo sapiens
Identifier: Q96FT9
Protein name: Intraflagellar transport protein 43 homolog

Regulation collected from pathway and interaction resources:
1. Binding partners, no direction known: WDR35 [HINT, IntAct; PMID 27932497, 33961781, 36462505, 36775821]

Intercellular roles and location: intracellular